Ligand: MYOC
Organism: Homo sapiens
Protein name: Myocilin

Receptors in cell-cell communication lists:
- FZD1 (Frizzled-1): listed by Baccin 2019 (via LIANA), Cellinker (via LIANA), ConnectomeDB2025, EMBRACE (via LIANA), LIANA consensus, LRdb, NicheNet v2, OmniPath ligrecextra, Ramilowski 2015, connectomeDB2020, iTALK; secreted ligand; literature supported; PMID 19188438
- FZD10 (Frizzled-10): listed by Baccin 2019 (via LIANA), Cellinker (via LIANA), ConnectomeDB2025, EMBRACE (via LIANA), LIANA consensus, LRdb, NicheNet v2, OmniPath ligrecextra, Ramilowski 2015, connectomeDB2020, iTALK; secreted ligand; literature supported; PMID 19188438
- FZD3 (Frizzled-3): listed by Baccin 2019 (via LIANA), Cellinker (via LIANA), ConnectomeDB2025, EMBRACE (via LIANA), LIANA consensus, LRdb, NicheNet v2, OmniPath ligrecextra, Ramilowski 2015, connectomeDB2020, iTALK; secreted ligand; literature supported; PMID 19188438
- FZD4 (Frizzled-4): listed by Baccin 2019 (via LIANA), Cellinker (via LIANA), ConnectomeDB2025, EMBRACE (via LIANA), LIANA consensus, LRdb, NicheNet v2, OmniPath ligrecextra, Ramilowski 2015, connectomeDB2020, iTALK; secreted ligand; literature supported; PMID 19188438
- FZD7 (Frizzled-7): listed by Baccin 2019 (via LIANA), Cellinker (via LIANA), ConnectomeDB2025, EMBRACE (via LIANA), LIANA consensus, LRdb, NicheNet v2, OmniPath ligrecextra, Ramilowski 2015, connectomeDB2020, iTALK; secreted ligand; literature supported; PMID 19188438